ptger4c, prostaglandin E receptor 4 (subtype EP4) c (Danio rerio)
============================================================

Lipid-related gene in the LIPID MAPS Proteome Database (LMP012065). Gene ID 560057. UniProt S6B1G5.

Synonyms: si:ch211-234e14.2
Similarity: Belongs to the G-protein coupled receptor 1 family.
GO function: prostaglandin E receptor activity (IDA)
GO component: integral component of membrane (IEA)
Domains: G protein-coupled receptor, rhodopsin-like; GPCR, rhodopsin-like, 7TM; Prostanoid EP4 receptor; Prostanoid receptor